# Roxatidine acetate hydrochloride (JP19/USAN)
KEGG drug D01467
Also called: Altat (TN)

Properties:
- Formula: C19H28N2O4. HCl
- Exact mass: 384.1816
- Mol weight: 384.90

Efficacy:
- Anti-ulcerative, H2 receptor antagonist

Targets:
- HRH2

Pathways of the targets:
- Calcium signaling pathway (hsa04020)
- Neuroactive ligand-receptor interaction (hsa04080)
- Gastric acid secretion (hsa04971)

Class:
- Gastrointestinal agent
- DG01975  Agents for peptic ulcer
- DG01481  Histamine receptor H2 antagonist

Classification:
- Anatomical Therapeutic Chemical (ATC) classification > A ALIMENTARY TRACT AND METABOLISM > A02 DRUGS FOR ACID RELATED DISORDERS > A02B DRUGS FOR PEPTIC ULCER AND GASTRO-OESOPHAGEAL REFLUX DISEASE (GORD) > A02BA H2-receptor antagonists > A02BA06 Roxatidine
- Therapeutic category of drugs in Japan > 2  Agents affecting individual organs > 23  Digestive organ agents > 232  Peptic ulcer agents > 2325  H2 blockers
- Classification of Japanese OTC drugs > Agents for digestive organs > 09 Histamine H2 receptor blocker containing drugs
- Risk category of Japanese OTC drugs > First-class OTC drugs > Inorganic and organic chemicals > Roxatidine acetate hydrochloride
- Drug groups > Gastrointestinal agent > DG01975  Agents for peptic ulcer > DG01481  Histamine receptor H2 antagonist > DG00019  Roxatidine
- Drug classes > Gastrointestinal agent > DG01481  Histamine receptor H2 antagonist
- Target-based classification of drugs > G Protein-coupled receptors > Rhodopsin family > Histamine > HRH2
- Drugs listed in the Japanese Pharmacopoeia > Chemicals
- Rx-to-OTC switch list in Japan [br08314.html]

Comment:
- Therapeutic category: 2325
- ATC code: A02BA06
- Chemical structure group: DG00019
- Product (DG00019): D01467<JP>

Cross-references:
- CAS: 93793-83-0
- PubChem: 7848530
- ChEBI: 32107
- LigandBox: D01467
- J-GLOBAL: J245.458K
